Automatic matches of the figure's words to Homo sapiens gene names (unchecked): TNC, TLR4, HOXA5, NLRP3, BMP4, SMAD1

Caption: Homeobox a5 (Hoxa5) promotes white adipose tissue browning through reducing tenascin C (TNC)/toll-like receptor (TLR) 4/nuclear factor kappa B (NF-κB) inflammatory signaling in mice. Hoxa5 promotes adipose tissue browning by activating BMP4/Smad1 signal and alleviating inflammation via inhibiting TNC/TLR4/NF-κB pathway.
Paper: Homeobox a5 Promotes White Adipose Tissue Browning Through Inhibition of the Tenascin C/Toll-Like Receptor 4/Nuclear Factor Kappa B Inflammatory Signaling in Mice. Weina Cao, et al. Front Immunol. 2018;9:647. PMC5884924, F9
Pathway figure: White adipose tissue browning through reducing tenascin C inflammatory signaling
